Particulate Matter (part 32 of 42)
Mus musculus, Comparative Toxicogenomics Database, MeSH D052638

- [Air Pollutants results in increased abundance of Particulate Matter] which results in increased expression of STON2 mRNA (PMID 29883952)
- Melatonin inhibits the reaction [[Particulate Matter co-treated with Dietary Fats] results in decreased expression of STRA8 protein] (PMID 37994397)
- [Particulate Matter co-treated with Dietary Fats] results in decreased expression of STRA8 protein (PMID 37994397)
- [Air Pollutants results in increased abundance of Particulate Matter] which results in increased expression of STRADA mRNA (PMID 32579111)
- [Air Pollutants results in increased abundance of Particulate Matter] which results in increased expression of STRN4 mRNA (PMID 32579111)
- [Particulate Matter results in increased abundance of Nitrates] which results in increased expression of STT3B mRNA (PMID 35964746)
- [Air Pollutants results in increased abundance of Particulate Matter] which results in increased expression of STX11 mRNA (PMID 36008994)
- [Particulate Matter results in increased abundance of Nitrates] which results in increased expression of STX11 mRNA (PMID 35964746)
- [Particulate Matter results in increased abundance of Nitrates] which results in increased expression of STX16 mRNA (PMID 35964746)
- [Vehicle Emissions results in increased abundance of Particulate Matter] which results in decreased expression of STX1A mRNA (PMID 36246901)
- [Vehicle Emissions results in increased abundance of Particulate Matter] which results in decreased expression of STX3 mRNA (PMID 36246901)
- [Particulate Matter results in increased abundance of Nitrates] which results in increased expression of STX7 mRNA (PMID 35964746)
- [Particulate Matter results in increased abundance of Nitrates] which results in increased expression of STXBP2 mRNA (PMID 35964746)
- [Air Pollutants results in increased abundance of Particulate Matter] which results in increased expression of SUB1 mRNA (PMID 32579111)
- [Air Pollutants results in increased abundance of Particulate Matter] which results in increased expression of SUCLG1 mRNA (PMID 32579111)
- [Air Pollutants results in increased abundance of Particulate Matter] which results in increased expression of SUCLG2 mRNA (PMID 32579111)
- [Soot results in increased abundance of Particulate Matter] which results in decreased expression of SUCLG2 mRNA (PMID 37981204)
- [Vehicle Emissions results in increased abundance of Particulate Matter] which results in decreased expression of SUDS3 mRNA (PMID 34429070)
- [Air Pollutants results in increased abundance of Particulate Matter] which results in increased expression of SUFU mRNA (PMID 32579111)
- [Particulate Matter results in increased abundance of Nitrates] which results in increased expression of SUFU mRNA (PMID 35964746)
- [Air Pollutants results in increased abundance of Particulate Matter] which results in increased expression of SUGP2 mRNA (PMID 32579111)
- [Air Pollutants results in increased abundance of Particulate Matter] which results in decreased expression of SULT1B1 mRNA (PMID 29883952)
- [Air Pollutants results in increased abundance of Particulate Matter] which results in increased expression of SULT1D1 mRNA (PMID 39002939)
- [Air Pollutants results in increased abundance of Particulate Matter] which results in decreased expression of SULT5A1 mRNA (PMID 34356074)
- [Vehicle Emissions results in increased abundance of Particulate Matter] which results in increased expression of SULT6B2 mRNA (PMID 34609516)
- [Air Pollutants results in increased abundance of Particulate Matter] which results in increased expression of SUMF2 mRNA (PMID 32579111)
- [Air Pollutants results in increased abundance of Particulate Matter] which results in increased expression of SUMO1 mRNA (PMID 32579111)
- [Particulate Matter results in increased abundance of Nitrates] which results in increased expression of SUMO2 mRNA (PMID 35964746)
- [Particulate Matter results in increased abundance of Nitrates] which results in increased expression of SUMO3 mRNA (PMID 35964746)
- [Particulate Matter results in increased abundance of Nitrates] which results in increased expression of SUPT16 mRNA (PMID 35964746)
- [Air Pollutants results in increased abundance of Particulate Matter] which results in increased expression of SUPT5 mRNA (PMID 32579111)
- [Particulate Matter results in increased abundance of Nitrates] which results in increased expression of SUPT5 mRNA (PMID 35964746)
- [Particulate Matter results in increased abundance of Nitrates] which results in increased expression of SUPT6 mRNA (PMID 35964746)
- [Particulate Matter results in increased abundance of Nitrates] which results in increased expression of SURF4 mRNA (PMID 35964746)
- [Particulate Matter results in increased abundance of Nitrates] which results in increased expression of SURF6 mRNA (PMID 35964746)
- [Particulate Matter results in increased abundance of Nitrates] which results in increased expression of SUSD1 mRNA (PMID 35964746)
- [Particulate Matter results in increased abundance of Nitrates] which results in increased expression of SUSD3 mRNA (PMID 35964746)
- [Air Pollutants results in increased abundance of Particulate Matter] which results in increased expression of SUSD4 mRNA (PMID 32579111)
- [Vehicle Emissions results in increased abundance of Particulate Matter] which results in increased expression of SUSD5 mRNA (PMID 34429070)
- [Vehicle Emissions results in increased abundance of Particulate Matter] which results in increased expression of SV2A mRNA (PMID 36246901)
- [Air Pollutants results in increased abundance of Particulate Matter] which results in increased expression of SVIP mRNA (PMID 32579111)
- [Air Pollutants results in increased abundance of Particulate Matter] which results in increased expression of SVOP mRNA (PMID 36008994)
- [Particulate Matter results in increased abundance of Nitrates] which results in increased expression of SWAP70 mRNA (PMID 35964746)
- [Air Pollutants results in increased abundance of Particulate Matter] which results in increased expression of SWI5 mRNA (PMID 32579111)
- [Particulate Matter results in increased abundance of Nitrates] which results in increased expression of SWI5 mRNA (PMID 35964746)
- [Air Pollutants results in increased abundance of Particulate Matter] which results in increased expression of SYF2 mRNA (PMID 32579111)
- [Particulate Matter results in increased abundance of Nitrates] which results in increased expression of SYF2 mRNA (PMID 35964746)
- [Particulate Matter results in increased abundance of Nitrates] which results in increased expression of SYK mRNA (PMID 35964746)
- [Air Pollutants results in increased abundance of Particulate Matter] which results in increased expression of SYMPK mRNA (PMID 32579111)
- [Particulate Matter results in increased abundance of Nitrates] which results in increased expression of SYMPK mRNA (PMID 35964746)
- [Air Pollutants results in increased abundance of Particulate Matter] which results in increased expression of SYN1 mRNA (PMID 32579111)
- [Air Pollutants results in increased abundance of Particulate Matter] which results in increased expression of SYNA mRNA (PMID 32579111)
- [Air Pollutants results in increased abundance of Particulate Matter] which results in decreased expression of SYNC mRNA (PMID 29883952)
- [Air Pollutants results in increased abundance of Particulate Matter] which results in increased expression of SYNE1 mRNA (PMID 29883952)
- [Soot results in increased abundance of Particulate Matter] which results in increased expression of SYNE1 mRNA (PMID 37981204)
- [Air Pollutants results in increased abundance of Particulate Matter] which results in increased expression of SYNGAP1 mRNA (PMID 32579111)
- [Air Pollutants results in increased abundance of Particulate Matter] which results in increased expression of SYNGR1 mRNA (PMID 32579111)
- [Particulate Matter results in increased abundance of Nitrates] which results in increased expression of SYNGR2 mRNA (PMID 35964746)
- [Air Pollutants results in increased abundance of Particulate Matter] which results in increased expression of SYNPO mRNA (PMID 32579111)
- [Particulate Matter results in increased abundance of Nitrates] which results in increased expression of SYPL1 mRNA (PMID 35964746)
- [Air Pollutants results in increased abundance of Particulate Matter] which results in increased expression of SYT17 mRNA (PMID 32579111)
- [Air Pollutants results in increased abundance of Particulate Matter] which results in increased expression of SYT7 mRNA (PMID 32579111)
- [Air Pollutants results in increased abundance of Particulate Matter] which results in increased expression of SYT8 mRNA (PMID 29883952)
- [Air Pollutants results in increased abundance of Particulate Matter] which affects the expression of SYTL2 mRNA (PMID 32780721)
- [Particulate Matter results in increased abundance of Nitrates] which results in increased expression of SYTL4 mRNA (PMID 35964746)
- [Air Pollutants results in increased abundance of Particulate Matter] which results in decreased expression of SYVN1 mRNA (PMID 29883952)
- [Air Pollutants results in increased abundance of Particulate Matter] which results in increased expression of SYVN1 mRNA (PMID 32579111)
- [Particulate Matter results in increased abundance of Nitrates] which results in increased expression of SYVN1 mRNA (PMID 35964746)
- [Particulate Matter results in increased abundance of Nitrates] which results in increased expression of SZRD1 mRNA (PMID 35964746)
- [Air Pollutants results in increased abundance of Particulate Matter] which results in increased expression of SZT2 mRNA (PMID 32579111)
- [Air Pollutants results in increased abundance of Particulate Matter] which results in increased expression of TAB2 mRNA (PMID 34331613)
- [Air Pollutants results in increased abundance of Particulate Matter] which results in increased expression of TAB2 protein (PMID 34331613)
- [Particulate Matter results in increased abundance of Nitrates] which results in increased expression of TACC1 mRNA (PMID 35964746)
- [Air Pollutants results in increased abundance of Particulate Matter] which results in decreased expression of TACC3 mRNA (PMID 36008994)
- [Air Pollutants results in increased abundance of Particulate Matter] which results in decreased expression of TACR2 mRNA (PMID 32579111)
- [Air Pollutants results in increased abundance of Particulate Matter] which results in decreased expression of TACR3 mRNA (PMID 29883952)
- [Particulate Matter results in increased abundance of Nitrates] which results in increased expression of TADA2B mRNA (PMID 35964746)
- [Particulate Matter results in increased abundance of Nitrates] which results in increased expression of TAF12 mRNA (PMID 35964746)
- [Air Pollutants results in increased abundance of Particulate Matter] which results in increased expression of TAF13 mRNA (PMID 32579111)
- [Particulate Matter results in increased abundance of Nitrates] which results in increased expression of TAF15 mRNA (PMID 35964746)
- [Air Pollutants results in increased abundance of Particulate Matter] which results in decreased expression of TAGAP mRNA (PMID 36008994)
- [Vehicle Emissions results in increased abundance of Particulate Matter] which results in decreased expression of TAGLN2 mRNA (PMID 31568751)
- [Air Pollutants results in increased abundance of Particulate Matter] which results in increased expression of TAOK2 mRNA (PMID 32579111)
- [Particulate Matter results in increased abundance of Nitrates] which results in increased expression of TAP1 mRNA (PMID 35964746)
- [Particulate Matter results in increased abundance of Nitrates] which results in increased expression of TAP2 mRNA (PMID 35964746)
- [Particulate Matter results in increased abundance of Nitrates] which results in increased expression of TAPBP mRNA (PMID 35964746)
- [Particulate Matter results in increased abundance of Nitrates] which results in increased expression of TAPBPL mRNA (PMID 35964746)
- [Particulate Matter results in increased abundance of Nitrates] which results in increased expression of TARDBP mRNA (PMID 35964746)
- [Air Pollutants results in increased abundance of Particulate Matter] which results in decreased expression of TAS2R110 mRNA (PMID 29883952)
- [Particulate Matter results in increased abundance of Nitrates] which results in increased expression of TBC1D10A mRNA (PMID 35964746)
- [Particulate Matter results in increased abundance of Nitrates] which results in increased expression of TBC1D10B mRNA (PMID 35964746)
- [Particulate Matter results in increased abundance of Nitrates] which results in increased expression of TBC1D10C mRNA (PMID 35964746)
- [TBC1D15 gene mutant form affects the susceptibility to Particulate Matter] which results in decreased expression of TBC1D15 mRNA (PMID 21222557, 21222557)
- [Particulate Matter results in increased abundance of Nitrates] which results in increased expression of TBC1D17 mRNA (PMID 35964746)
- [Particulate Matter results in increased abundance of Nitrates] which results in increased expression of TBC1D20 mRNA (PMID 35964746)
- [Particulate Matter results in increased abundance of Nitrates] which results in increased expression of TBC1D22A mRNA (PMID 35964746)
- [Air Pollutants results in increased abundance of Particulate Matter] which results in increased expression of TBC1D25 mRNA (PMID 32579111)
- [Air Pollutants results in increased abundance of Particulate Matter] which results in increased expression of TBC1D2B mRNA (PMID 29883952)
- [Air Pollutants results in increased abundance of Particulate Matter] which results in decreased expression of TBC1D30 mRNA (PMID 29883952)
- [Air Pollutants results in increased abundance of Particulate Matter] which results in increased expression of TBC1D5 mRNA (PMID 32579111)
- [Particulate Matter results in increased abundance of Nitrates] which results in increased expression of TBC1D5 mRNA (PMID 35964746)
- [Air Pollutants results in increased abundance of Particulate Matter] which results in increased expression of TBCB mRNA (PMID 32579111)
- [Particulate Matter results in increased abundance of Nitrates] which results in increased expression of TBCB mRNA (PMID 35964746)
- [Air Pollutants results in increased abundance of Particulate Matter] which results in decreased expression of TBK1 mRNA (PMID 20932730)
- [Particulate Matter results in increased abundance of Nitrates] which results in increased expression of TBK1 mRNA (PMID 35964746)
- [Particulate Matter results in increased abundance of Nitrates] which results in increased expression of TBPL1 mRNA (PMID 35964746)
- TBX21 gene mutant form results in increased susceptibility to Particulate Matter (PMID 24499286)
- [Vehicle Emissions results in increased abundance of Particulate Matter] which results in decreased expression of TBXAS1 mRNA (PMID 36246901)
- [Air Pollutants results in increased abundance of Particulate Matter] which results in increased expression of TCAP mRNA (PMID 32780721)
- [Air Pollutants results in increased abundance of Particulate Matter] which results in increased expression of TCEAL1 mRNA (PMID 32579111)
- [Air Pollutants results in increased abundance of Particulate Matter] which results in increased expression of TCEAL8 mRNA (PMID 32579111)
- [Air Pollutants results in increased abundance of Particulate Matter] which affects the expression of TCERG1L mRNA (PMID 32636363)
- [Vehicle Emissions results in increased abundance of Particulate Matter] which results in increased expression of TCERG1L mRNA (PMID 34609516)
- [Particulate Matter results in increased abundance of Nitrates] which results in increased expression of TCF20 mRNA (PMID 35964746)
- [Air Pollutants results in increased abundance of Particulate Matter] which results in increased expression of TCF23 mRNA (PMID 39002939)
- [Particulate Matter results in increased abundance of Nitrates] which results in increased expression of TCF25 mRNA (PMID 35964746)
- [Particulate Matter results in increased abundance of Nitrates] which results in increased expression of TCF3 mRNA (PMID 35964746)
- [Air Pollutants results in increased abundance of Particulate Matter] which results in increased expression of TCF7L2 mRNA (PMID 32579111, 39180775)
- [Vehicle Emissions results in increased abundance of Particulate Matter] which results in decreased expression of TCIRG1 mRNA (PMID 36246901)
- [Air Pollutants results in increased abundance of Particulate Matter] which results in increased expression of TCOF1 mRNA (PMID 32579111, 34356074)
- [Particulate Matter results in increased abundance of Nitrates] which results in increased expression of TCOF1 mRNA (PMID 35964746)
- [Vehicle Emissions results in increased abundance of Particulate Matter] which results in increased expression of TCP11 mRNA (PMID 36246901)
- [Air Pollutants results in increased abundance of Particulate Matter] which results in increased expression of TCTN1 mRNA (PMID 32579111)
- [Air Pollutants results in increased abundance of Particulate Matter] which results in increased expression of TCTN2 mRNA (PMID 29883952)
- [Air Pollutants results in increased abundance of Particulate Matter] which results in increased expression of TDP1 mRNA (PMID 32579111)
- [Air Pollutants results in increased abundance of Particulate Matter] which results in increased expression of TDP2 mRNA (PMID 32579111)
- [Particulate Matter results in increased abundance of Nitrates] which results in increased expression of TDP2 mRNA (PMID 35964746)
- [Air Pollutants results in increased abundance of Particulate Matter] which results in increased expression of TDRD1 mRNA (PMID 29883952)
- [Air Pollutants results in increased abundance of Particulate Matter] which results in increased expression of TEAD4 mRNA (PMID 32780721, 34356074)
- [Particulate Matter results in increased abundance of Nitrates] which results in increased expression of TEC mRNA (PMID 35964746)
- [Air Pollutants results in increased abundance of Particulate Matter] which results in increased expression of TECPR1 mRNA (PMID 32579111)
- [Air Pollutants results in increased abundance of Particulate Matter] which results in increased expression of TECPR2 mRNA (PMID 32579111)
- [Particulate Matter results in increased abundance of Nitrates] which results in increased expression of TECR mRNA (PMID 35964746)
- [[Air Pollutants results in increased abundance of Particulate Matter] which co-treated with Ovalbumin] results in increased expression of TEDDM3 mRNA (PMID 32846909)
- [Air Pollutants results in increased abundance of Particulate Matter] which results in increased expression of TEF mRNA (PMID 32579111)
- [Air Pollutants results in increased abundance of Particulate Matter] which results in decreased expression of TEK mRNA (PMID 34356074)
- [Particulate Matter co-treated with Antigens, Dermatophagoides] results in increased expression of TENT5A mRNA (PMID 34051097)
- [TERF1 gene mutant form affects the susceptibility to Particulate Matter] which results in increased expression of TERF1 mRNA (PMID 21222557, 21222557)
- [TERF1 gene mutant form affects the susceptibility to Particulate Matter] which results in increased expression of TERF1 protein (PMID 21222557, 21222557)
- [Particulate Matter results in increased abundance of Nitrates] which results in increased expression of TERF2 mRNA (PMID 35964746)
- [Particulate Matter results in increased abundance of Nitrates] which results in increased expression of TERF2IP mRNA (PMID 35964746)
- Acetylcysteine inhibits the reaction [[Vehicle Emissions results in increased abundance of Particulate Matter] which results in increased expression of TET1 protein] (PMID 31551408)
- [Vehicle Emissions results in increased abundance of Particulate Matter] which results in increased expression of TET1 protein (PMID 31551408)
- [Air Pollutants results in increased abundance of Particulate Matter] which results in increased expression of TET3 mRNA (PMID 32579111)
- [Particulate Matter results in increased abundance of Nitrates] which results in increased expression of TEX261 mRNA (PMID 35964746)
- [Air Pollutants results in increased abundance of Particulate Matter] which results in increased expression of TFAM mRNA (PMID 32579111)
- [Particulate Matter results in increased abundance of Nitrates] which results in increased expression of TFAM mRNA (PMID 35964746)
- [Air Pollutants results in increased abundance of Particulate Matter] which results in decreased expression of TFAP4 mRNA (PMID 36008994)
- [Air Pollutants results in increased abundance of Particulate Matter] which results in increased expression of TFB2M mRNA (PMID 32579111)
- [Air Pollutants results in increased abundance of Particulate Matter] which results in decreased expression of TFDP2 mRNA (PMID 36008994)
- [Air Pollutants results in increased abundance of Particulate Matter] which results in decreased expression of TFEC mRNA (PMID 29883952)
- [Vehicle Emissions results in increased abundance of Particulate Matter] which results in increased expression of TFEC mRNA (PMID 31568751)
- [[Air Pollutants results in increased abundance of Particulate Matter] which co-treated with Ovalbumin] results in increased expression of TFF2 mRNA (PMID 36068749)
- [Particulate Matter results in increased abundance of Nitrates] which results in increased expression of TFG mRNA (PMID 35964746)
- [Air Pollutants results in increased abundance of Particulate Matter] which results in increased expression of TFRC protein (PMID 35608139)
- [Vehicle Emissions results in increased abundance of Particulate Matter] which results in decreased expression of TFRC mRNA (PMID 30975218)
- [Air Pollutants results in increased abundance of Particulate Matter] which results in increased expression of TGFB1 mRNA (PMID 29753072, 32780721, 35795853)
- [Air Pollutants results in increased abundance of Particulate Matter] which results in increased expression of TGFB1 protein (PMID 33780121, 35795853)
- [asarum oil results in increased abundance of Oils, Volatile] inhibits the reaction [[Ovalbumin co-treated with Particulate Matter] results in increased expression of TGFB1 mRNA] (PMID 35335934)
- Berberine inhibits the reaction [Particulate Matter results in increased expression of TGFB1 mRNA] (PMID 37839514)
- Dexamethasone inhibits the reaction [[Ovalbumin co-treated with Particulate Matter] results in increased expression of TGFB1 mRNA] (PMID 35335934)
- [Ovalbumin co-treated with Particulate Matter] results in increased expression of TGFB1 mRNA (PMID 35335934)
- [Particulate Matter co-treated with Dietary Fats] results in decreased secretion of TGFB1 protein (PMID 31513887)
- Particulate Matter promotes the reaction [Ovalbumin results in decreased expression of TGFB1 protein] (PMID 30969813)
- [Particulate Matter results in increased abundance of Nitrates] which results in increased expression of TGFB1 mRNA (PMID 35964746)
- salvianolic acid B inhibits the reaction [[Air Pollutants results in increased abundance of Particulate Matter] which results in increased expression of TGFB1 mRNA] (PMID 35795853)
- salvianolic acid B inhibits the reaction [[Air Pollutants results in increased abundance of Particulate Matter] which results in increased expression of TGFB1 protein] (PMID 35795853)
- ST2825 inhibits the reaction [[Air Pollutants results in increased abundance of Particulate Matter] which results in increased expression of TGFB1 mRNA] (PMID 35795853)
- ST2825 inhibits the reaction [[Air Pollutants results in increased abundance of Particulate Matter] which results in increased expression of TGFB1 protein] (PMID 35795853)
- [Vehicle Emissions results in increased abundance of Particulate Matter] which results in decreased expression of TGFB1 mRNA (PMID 36246901)
- Vitamin D inhibits the reaction [Particulate Matter results in increased expression of TGFB1 protein] (PMID 30698894)
- [Air Pollutants results in increased abundance of Particulate Matter] which results in decreased expression of TGFB2 mRNA (PMID 34356074)
- [Air Pollutants results in increased abundance of Particulate Matter] which results in increased expression of TGFB2 mRNA (PMID 32636363)
- [Air Pollutants results in increased abundance of Particulate Matter] which results in increased expression of TGFBR1 mRNA (PMID 32579111)
- [Air Pollutants results in increased abundance of Particulate Matter] which results in decreased expression of TGM1 mRNA (PMID 29883952)
- [lipopolysaccharide, E coli O55-B5 co-treated with Particulate Matter] results in increased expression of TGTP1 mRNA (PMID 15522845)
- [Particulate Matter results in increased abundance of Nitrates] which results in increased expression of THAP11 mRNA (PMID 35964746)
- [Particulate Matter results in increased abundance of Nitrates] which results in increased expression of THAP7 mRNA (PMID 35964746)
- [Air Pollutants results in increased abundance of Particulate Matter] which results in decreased expression of THBS1 mRNA (PMID 32780721)
- [Particulate Matter co-treated with Antigens, Dermatophagoides] results in increased expression of THBS1 mRNA (PMID 34051097)
- [Vehicle Emissions results in increased abundance of Particulate Matter] which results in decreased expression of THBS1 mRNA (PMID 36246901)
- [Particulate Matter results in increased abundance of Nitrates] which results in increased expression of THEM6 mRNA (PMID 35964746)
- [Vehicle Emissions results in increased abundance of Particulate Matter] which results in decreased expression of THEMIS2 mRNA (PMID 31568751)
- [Particulate Matter results in increased abundance of Nitrates] which results in increased expression of THOC3 mRNA (PMID 35964746)
- [Air Pollutants results in increased abundance of Particulate Matter] which results in increased expression of THOC7 mRNA (PMID 32579111)
- [Air Pollutants results in increased abundance of Particulate Matter] which results in increased expression of THOP1 mRNA (PMID 32579111)
- [Particulate Matter results in increased abundance of Nitrates] which results in increased expression of THRAP3 mRNA (PMID 35964746)
- [Vehicle Emissions results in increased abundance of Particulate Matter] which results in increased expression of THRB mRNA (PMID 34429070)
- [Air Pollutants results in increased abundance of Particulate Matter] which results in decreased expression of THRSP mRNA (PMID 29883952)
- [Air Pollutants results in increased abundance of Particulate Matter] which results in increased expression of THRSP mRNA (PMID 32846909)
- [Air Pollutants results in increased abundance of Particulate Matter] which results in increased expression of THSD1 mRNA (PMID 29883952)
- [Particulate Matter results in increased abundance of Nitrates] which results in increased expression of THUMPD1 mRNA (PMID 35964746)
- [Particulate Matter results in increased abundance of Nitrates] which results in increased expression of TIAL1 mRNA (PMID 35964746)
- [Air Pollutants results in increased abundance of Particulate Matter] which results in increased expression of TIAM2 mRNA (PMID 34356074)
- [Air Pollutants results in increased abundance of Particulate Matter] which results in decreased expression of TICRR mRNA (PMID 36008994)
- [Air Pollutants results in increased abundance of Particulate Matter] which results in increased expression of TIFA mRNA (PMID 32579111)
- [Air Pollutants results in increased abundance of Particulate Matter] which results in decreased expression of TIFAB mRNA (PMID 36008994)
- [Air Pollutants results in increased abundance of Particulate Matter] which results in increased expression of TIGD2 mRNA (PMID 32579111)
- [Particulate Matter results in increased abundance of Nitrates] which results in increased expression of TIMM13 mRNA (PMID 35964746)
- [Particulate Matter results in increased abundance of Nitrates] which results in increased expression of TIMM23 mRNA (PMID 35964746)
- [Particulate Matter results in increased abundance of Nitrates] which results in increased expression of TIMM29 mRNA (PMID 35964746)
- [Particulate Matter results in increased abundance of Nitrates] which results in increased expression of TIMM50 mRNA (PMID 35964746)
- [Air Pollutants results in increased abundance of Particulate Matter] which results in increased expression of TIMM8A1 mRNA (PMID 32579111)
- [[Air Pollutants results in increased abundance of Particulate Matter] which co-treated with Ovalbumin] results in increased expression of TIMP1 mRNA (PMID 32846909)
- [Air Pollutants results in increased abundance of Particulate Matter] which results in increased expression of TIMP1 mRNA (PMID 34356074)
- [Particulate Matter co-treated with Antigens, Dermatophagoides] results in increased expression of TIMP2 mRNA (PMID 34051097)
- [Air Pollutants results in increased abundance of Particulate Matter] which results in increased expression of TINAGL1 mRNA (PMID 34356074)
- [Particulate Matter results in increased abundance of Nitrates] which results in increased expression of TINF2 mRNA (PMID 35964746)
- 10-(6'-plastoquinonyl)decyltriphenylphosphonium inhibits the reaction [Particulate Matter results in decreased expression of TJP1 protein] (PMID 39393465)
- [Air Pollutants results in increased abundance of Particulate Matter] which results in decreased expression of TJP1 protein (PMID 39979029)
- [Vehicle Emissions results in increased abundance of Particulate Matter] which results in decreased expression of TJP1 mRNA (PMID 38056096)
- [Air Pollutants results in increased abundance of Particulate Matter] which results in increased expression of TJP2 mRNA (PMID 29883952)
- [Particulate Matter results in increased abundance of Nitrates] which results in increased expression of TK2 mRNA (PMID 35964746)
